Menaquinone biosynthesis in Salmonella enteritidis PT4 (strain P125109)

Class: Quinol/quinone metabolism

Member: o-succinylbenzoate synthase, gene menC (SEN2288), UniProt B5R2Y7, EC 4.2.1.113
  (1R,6R)-6-hydroxy-2-succinyl-cyclohexa-2,4-diene-1-carboxylate = 2-succinylbenzoate + H2O [RHEA:10196]
  Cofactors: a divalent metal cation
  Function: Converts 2-succinyl-6-hydroxy-2,4-cyclohexadiene-1-carboxylate (SHCHC) to 2-succinylbenzoate (OSB).
  Evidence for the pathway: by sequence model
Member: 2-succinyl-5-enolpyruvyl-6-hydroxy-3-cyclohexene-1-carboxylate synthase, gene menD (SEN2291), UniProt B5R2Z0, EC 2.2.1.9
  isochorismate + 2-oxoglutarate + H(+) = 5-enolpyruvoyl-6-hydroxy-2-succinyl-cyclohex-3-ene-1-carboxylate + CO2 [RHEA:25593]
  Cofactors: Mg(2+), Mn(2+), thiamine diphosphate
  Evidence for the pathway: by sequence model
Member: 2-succinyl-6-hydroxy-2,4-cyclohexadiene-1-carboxylate synthase, gene menH (SEN2290), UniProt B5R2Y9, EC 4.2.99.20
  5-enolpyruvoyl-6-hydroxy-2-succinyl-cyclohex-3-ene-1-carboxylate = (1R,6R)-6-hydroxy-2-succinyl-cyclohexa-2,4-diene-1-carboxylate + pyruvate [RHEA:25597]
  Function: Catalyzes a proton abstraction reaction that results in 2,5-elimination of pyruvate from 2-succinyl-5-enolpyruvyl-6-hydroxy-3-cyclohexene-1-carboxylate (SEPHCHC) and the formation of 2-succinyl-6-hydroxy-2,4-cyclohexadiene-1-carboxylate (SHCHC).
  Evidence for the pathway: by sequence model

Sub-pathway: menaquinol from 1,4-dihydroxy-2-naphthoate
Step 2 of 2: Ubiquinone/menaquinone biosynthesis C-methyltransferase UbiE, gene ubiE (SEN3765), UniProt B5QW73, EC 2.1.1.163, 2.1.1.201
  a 2-demethylmenaquinol + S-adenosyl-L-methionine = a menaquinol + S-adenosyl-L-homocysteine + H(+) [RHEA:42640]
  a 2-methoxy-6-(all-trans-polyprenyl)benzene-1,4-diol + S-adenosyl-L-methionine = a 5-methoxy-2-methyl-3-(all-trans-polyprenyl)benzene-1,4-diol + S-adenosyl-L-homocysteine + H(+) [RHEA:28286]
  Function: Methyltransferase required for the conversion of demethylmenaquinol (DMKH2) to menaquinol (MKH2) and the conversion of 2-polyprenyl-6-methoxy-1,4-benzoquinol (DDMQH2) to 2-polyprenyl-3-methyl-6-methoxy-1,4-benzoquinol (DMQH2).
  Evidence for the pathway: by sequence model
